Pathway: N(7)-methylguanine-tRNA biosynthesis
Organism: Exiguobacterium sp. (strain ATCC BAA-1283 / AT1b)

Class: tRNA modification

Member: tRNA (guanine-N(7)-)-methyltransferase, gene trmB (EAT1b_0718), UniProt C4L4Q4, EC 2.1.1.33
  guanosine(46) in tRNA + S-adenosyl-L-methionine = N(7)-methylguanosine(46) in tRNA + S-adenosyl-L-homocysteine [RHEA:42708]
  Function: Catalyzes the formation of N(7)-methylguanine at position 46 (m7G46) in tRNA.
  Evidence for the pathway: by sequence model
